MNXR147287: UDP-glucuronate 5'-epimerase

Reaction: UDP-alpha-D-glucuronate (MNXM1104890) = UDP-beta-L-iduronate (MNXM737057)
Mass and charge balanced.
Compounds:
- UDP-alpha-D-glucuronate (MNXM1104890; chebi:58052), C15H19N2O18P2, charge -3, SMILES O=C1C=CN([C@@H]2O[C@H](COP(=O)([O-])OP(=O)([O-])O[C@H]3O[C@H](C(=O)[O-])[C@@H](O)[C@H](O)[C@H]3O)[C@@H](O)[C@H]2O)C(=O)N1
- UDP-beta-L-iduronate (MNXM737057; chebi:88042), C15H19N2O18P2, charge -3, SMILES O=C1C=CN([C@@H]2O[C@H](COP(=O)([O-])OP(=O)([O-])O[C@H]3O[C@@H](C(=O)[O-])[C@@H](O)[C@H](O)[C@H]3O)[C@@H](O)[C@H]2O)C(=O)N1
EC numbers: 5.1.3.-; 5.1.3.12 (Deleted entry)

The same reaction in each source database:
- KEGG R01387 (UDP-glucuronate 5'-epimerase): UDP-glucuronate <=> UDP-L-iduronate
- ModelSEED rxn01010 (UDP-glucuronate 5'-epimerase; C-5-uronosyl epimerase; R01387; UDP-glucuronic acid 5'-epimerase; UDPglucuronate 5'-epimerase; uridine diphosphoglucuronate 5'-epimerase): UDPglucuronate = UDP-L-iduronate
